Role of RKIP in various signaling pathways
Raf Kinase Inhibitory Protein (RKIP): Functional Pleiotropy in the Mammalian Brain. Harrod H. Ling, et al. Crit Rev Oncog. ;19(6):505-516. PMC4767416, F1

Diagram of the role of RKIP in various signaling pathways. RKIP inhibits the ERK/MAPK pathway by preventing Raf1 from associating with MEK, and on phosphorylation via PKC inhibits activation of GRK2. It also prevents the phosphorylation-induced inhibition of GSK3β by p38 mitogen activated protein kinase. Finally, RKIP exerts an inhibitory effect on the NFκB signaling pathway by interacting with kinases responsible for the phosphorylation of IκB and subsequent dissociation from NFκB. This event leads to IκB degradation and relief of inhibition of NFκB.

Automatic matches of the figure's words to Homo sapiens gene names (unchecked): FZD4, NMUR1, LPAR3, LGR6, MRGPRX3, MRGPRX4, GPR151, OXER1, GPRC6A, MRGPRX1, VN1R17P, GPR166P, GRM1, GRM2, GRM3, GRM4, GRM5, GRM6, GRM7, GRM8, CASR, GABBR1, GABBR2, GPR156, GPR158, GPR179, GPRC5A, GPRC5B, GPRC5C, GPRC5D, KRAS, HRAS, NRAS, PRRT2, PRKCA, PRKCB, PRKCD, PRKCE, PRKCG, PRKCH, PRKCI, PRKCQ, PRKCZ, PRKD3, GRK2, ZHX2, ARAF, BRAF, RAF1, PEBP1, MAP2K7, MAP2K1, MAP2K2, GSK3B, CRK, MAPK14, MAPK1, AIMP2, GRAP2, AHSA1, POLDIP2, MAPK11, MAPK12, MAPK13, MAPK3, MAPK8, MAPK9, MAPK10, EPHB2, CHUK, IKBKB, IKBKG, IKBKE, TBK1, NFKB1, RELA, RELB, REL, NFKB2
